Drug: Docirbrutinib mesylate (USAN)
KEGG drug D13143
Also called: Docirbrutinib dimesylate

Properties
- Formula: C33H31FN6O3. (CH4SO3)2
- Exact mass: 770.2204
- Mol weight: 770.85

Efficacy
- Antineoplastic, Bruton's tyrosine kinase inhibitor

Targets
- BTK

Pathways of the targets
- Platelet activation (hsa04611)
- B cell receptor signaling pathway (hsa04662)

Class
- Antineoplastic
- DG01918  Tyrosine kinase inhibitor
- DG02022  BTK inhibitor

Classification
- Drug groups > Antineoplastic > DG01918  Tyrosine kinase inhibitor > DG02022  BTK inhibitor > DG03356  Docirbrutinib
- Target-based classification of drugs > Protein kinases > Non-receptor tyrosine kinases > TEC family > BTK

Comment
- Treatment of B-cell malignancies
- Chemical structure group: DG03356

Cross-references
- CAS: 2659241-06-0
- PubChem: 518038665
